NH 125
Mus musculus, Comparative Toxicogenomics Database, MeSH C414024

Effects on cell and tissue processes:
- NH 125 results in increased positive regulation of cell death, in Mammary Glands, Animal, Cells, Cultured (PMID 25330770)
